Transcription factor: BARHL2 (BarH like homeobox 2)
Species: Homo sapiens
Database: CollecTRI
Content: signed transcription factor to target gene interactions collected from curated and text-mined resources

Targets with no sign in the literature, counted as activated by default (1):
- AVPR2 (arginine vasopressin receptor 2): ExTRI; PMID 22307612
